Folate Metabolism in Escherichia coli UMNK88
Subsystem of iUMNK88_1353, a genome-scale metabolic model of Escherichia coli UMNK88. It holds 9 reactions and 10 genes.

1. Glycolaldehyde dehydrogenase, EC 1.2.1.21
   Glycolaldehyde + H2O + NAD+ → Glycolate + 2 H+ + NADH  (cytosol)
   Genes: UMNK88_1815

2. Aminomethyltransferase, EC 2.1.2.10
   5-Formyltetrahydrofolate + H+ → H2O + 5,10-Methenyltetrahydrofolate  (cytosol)
   Genes: UMNK88_3606

3. Methenyltetrahydrofolate cyclohydrolase, EC 3.5.4.9, 1.5.1.15
   H2O + 5,10-Methenyltetrahydrofolate ⇌ 10-Formyltetrahydrofolate + H+  (cytosol)
   Genes: folD [UMNK88_579]

4. Formyltetrahydrofolate deformylase, EC 3.5.1.10
   10-Formyltetrahydrofolate + H2O → Formate + H+ + 5,6,7,8-Tetrahydrofolate  (cytosol)
   Genes: purU [UMNK88_1550]

5. Formate-tetrahydrofolate ligase, EC 6.3.4.3
   ATP + Formate + 5,6,7,8-Tetrahydrofolate → 10-Formyltetrahydrofolate + ADP + Phosphate  (cytosol)

6. Glycine Cleavage System, EC 1.4.4.2, 1.8.1.4, 2.1.2.10
   Glycine + NAD+ + 5,6,7,8-Tetrahydrofolate → CO2 + 5,10-Methylenetetrahydrofolate + NADH + Ammonium  (cytosol)
   Genes: gcvH [UMNK88_3598] and gcvP [UMNK88_3597] and gcvT [UMNK88_3599] and lpdA [UMNK88_114]

7. Methylenetetrahydrofolate dehydrogenase (NADP), EC 1.5.1.5
   5,10-Methylenetetrahydrofolate + NADP+ ⇌ 5,10-Methenyltetrahydrofolate + NADPH  (cytosol)
   Genes: folD [UMNK88_579]

8. Tetrahydrofolate aminomethyltransferase, EC 2.1.2.10
   H2O + 5,10-Methenyltetrahydrofolate → 5-Formyltetrahydrofolate + H+  (cytosol)
   Genes: UMNK88_3204

9. 5,10-methylenetetrahydrofolate reductase (NADH), EC 1.5.1.20
   2 H+ + 5,10-Methylenetetrahydrofolate + NADH → 5-Methyltetrahydrofolate + NAD+  (cytosol)
   Genes: metF [UMNK88_4780]